phosphatidylcholine acyl editing

Source: MetaCyc pathway diagram

Identifier: PWY-6803

Processes:
1. coenzyme A + a phosphatidylcholine => a 1-acyl-sn-glycero-3-phosphocholine + an acyl-CoA
   catalysed by: acyl-CoA:lysophosphatidylcholine acyltransferase; YPR140W; lysophospholipid acyltransferase LPCAT4 [endoplasmic reticulum lumen]; lysophosphatidylcholine acyltransferase [plasma membrane]
2. ATP + coenzyme A + a long-chain fatty acid => AMP + a long-chain acyl-CoA + diphosphate
   catalysed by: FATP-2 [peroxisomal membrane]; AT2G47240; AT2G04350; long-chain acyl-CoA synthetase 9 [plastid envelope]; long-chain acyl-CoA synthetase 6 [peroxisome]; AT4G11030; AT4G23850; medium-chain acyl-CoA synthetase [peroxisomal membrane]; LACS 1 [endoplasmic reticulum membrane] (needs or is activated by Mg2+ [endoplasmic reticulum membrane]) (inhibited by triacsin C [endoplasmic reticulum membrane], 5,8,11,14-icosatetraynoate [endoplasmic reticulum membrane]); AT1G64400; long-chain acyl-CoA synthetase 7 [peroxisome]; long-chain-fatty-acid—CoA ligase; long-chain-fatty-acid--CoA ligase 1
3. H2O + a phosphatidylcholine => a fatty acid + H+ + a 1-acyl-sn-glycero-3-phosphocholine
   catalysed by: PLA2; PLA2 [extracellular region]; cPLA2 [cytoplasm]; PLA2 (needs or is activated by Ca2+) (inhibited by 5,8,11,14-icosatetraynoate, nordihydroguaiaretate)
4. H2O + a phosphatidylcholine => H+ + a fatty acid + a 2-acyl-sn-glycero-3-phosphocholine
   catalysed by: acylhydrolase; DAD1; PLA1
